Complete metabolic pathway of corylin involving in CYPs and UGTs after oral administration
Metabolic profiling of corylin in vivo and in vitro. Zifei Qin, et al. J Pharm Biomed Anal. 2018 Jun 5;155:157-168. PMC6666405, F4
